Organism: Homo sapiens
Source: TCDB, family

Members (4):
1. YIPF1, YIPF2, YIPF3, YIPF4

Category: Membrane Trafficking Yip (Yip)